Evidence for an Independent Hydrogenosome-to-Mitosome Transition in the CL3 Lineage of Fornicates
Evidence for an Independent Hydrogenosome-to-Mitosome Transition in the CL3 Lineage of Fornicates. Romana Vargová, et al. Front Microbiol. 2022;13:866459. PMC9161772, F5

Metabolic functions of the MRO in the CL3 clade. (A) Occurrence of homologs of metabolic enzymes potentially linked to the MRO in CL3 clade members and other selected metamonads. Details on the genesis of the figure are as stated in the legend. (B) Partial reconstructions of MROs in three different representatives of the fornicate CL3 clade and relevant cytosolic reactions discussed in main text. The division of the schematically rendered MRO into three sectors reflects three subsets of inferred MRO-associated components differing in their distribution: shared by Iotanema spirale, Euthynema mutabile, and PCS-ghost (right); present only in the latter two (middle); present only in PCS-ghost (left). Protein factors mediating (catalyzing) the different reactions are shown in boxes at the respective reaction arrows. Fe-S clusters are indicated by asterisks at the proteins carrying them. Details of the Fe-S cluster assembly pathway could not be reconstructed with confidence and the scheme provided in the figure (including the specific role of Ind in the transfer of the clusters to HydA and PFO) must be treated as incomplete and speculative. The question mark at SHMT indicates the uncertainty regarding the actual reaction catalyzed by this enzyme in the PCS-ghost MRO (see main text). PFL and the respective reaction is rendered in green, as it is missing from I. spirale. Abbreviations: 5,10-CH2-THF, 5,10-methylene-tetrahydrofolate; apo-HydA, HydA precursor lacking the H-cluster important for catalytic activity; ASCT, acetate: succinyl-CoA transferase; Fdx, [2Fe-2S]ferredoxin (reduced and oxidized form distinguished by the minus and plus sign in the superscript); HydA, [FeFe]-hydrogenase; HydEFG, hydrogenase maturases (separate proteins HydE, HydF, and HydG); MPP, mitochondrial processing peptidase (subunits alpha and beta); PFL, pyruvate formate lyase; PFO, pyruvate:ferredoxin oxidoreductase; SCS, succinyl-CoA synthetase; SHMT, serine hydroxymethyltransferase.
